A compound

Reactions
  Geranyl diphosphate + 2-O,3-Dimethylflaviolin <=> Diphosphate + this compound (R11086, EC 2.5.1.124)

The compound described above: 6-Linalyl-2-O,3-dimethylflaviolin
KEGG compound C21002
